Proposed mechanism of DHODH in 5-FU-resistant CRCReproduced with permission from ref
Advances in mitochondrial-targeted colorectal cancer therapy: Mechanistic insights and clinical translation. Hao Che, et al. iScience. 2026 Feb 20;29(2). PMC12816803, F1

The proposed mechanism of DHODH in 5-FU-resistant CRCReproduced with permission from ref.64 The susceptibility of 5-FU-resistant CRC cells to ferroptosis was increased due to lipid peroxidation overload, a consequence of concurrent intracellular lipid accumulation and a deficiency in mitochondrial DHODH. DHODH, which is canonically embedded in the inner mitochondrial membrane to drive pyrimidine biosynthesis, was found to be redistributed to the cytosol in these cells. This cytosolic DHODH remained functionally active, exhibiting dihydroorotate catalytic activity and contributing to the pyrimidine biosynthesis pathway. Dihydroorotate (DHO) dihydroorotate dehydrogenase (DHODH)
